A glycan

[Properties]
  Mass: 631.4
  Composition: (GlcN)2 (LAra4N)1 (P)2

This glycan is (GlcN)2 (LAra4N)1 (P)2.
KEGG glycan G07566
